MNXR182605: Digalactosyldiacylglycerol synthase

Reaction: UDP (MNXM1102128) + 1-16:0-2-18:3-digalactosyldiacylglycerol (MNXM13869) = UDP-alpha-D-galactose (MNXM1104754) + 1-(9Z-octadecenoyl)-2-hexadecanoyl-3-beta-D-galactosyl-sn-glycerol (MNXM9557)
Not balanced or not checked.
Compounds:
- UDP (MNXM1102128; chebi:58223), C9H11N2O12P2, charge -3, SMILES O=C1C=CN([C@@H]2O[C@H](COP(=O)([O-])OP(=O)([O-])[O-])[C@@H](O)[C@H]2O)C(=O)N1
- 1-16:0-2-18:3-digalactosyldiacylglycerol (MNXM13869; metacycM:CPD-8164), C49H86O15, charge 0, SMILES CC/C=C\C/C=C\C/C=C\CCCCCCCC(=O)O[C@H](COC(=O)CCCCCCCCCCCCCCC)CO[C@@H]1O[C@H](CO[C@@H]2O[C@H](CO)[C@H](O)[C@H](O)[C@H]2O)[C@H](O)[C@H](O)[C@H]1O
- UDP-alpha-D-galactose (MNXM1104754; chebi:66914), C15H22N2O17P2, charge -2, SMILES O=C1C=CN([C@@H]2O[C@H](COP(=O)([O-])OP(=O)([O-])O[C@H]3O[C@H](CO)[C@H](O)[C@H](O)[C@H]3O)[C@@H](O)[C@H]2O)C(=O)N1
- 1-(9Z-octadecenoyl)-2-hexadecanoyl-3-beta-D-galactosyl-sn-glycerol (MNXM9557; chebi:90507), C43H80O10, charge 0, SMILES CCCCCCCC/C=C\CCCCCCCC(=O)OC[C@H](CO[C@@H]1O[C@H](CO)[C@H](O)[C@H](O)[C@H]1O)OC(=O)CCCCCCCCCCCCCCC
EC numbers: 2.4.1.241 (digalactosyldiacylglycerol synthase)

The same reaction in each source database:
- ModelSEED rxn38915 (Digalactosyldiacylglycerol synthase; RXN-1225.c.chlamyexp.CPD-2187_CPD-8164): UDP-galactose + 1-(9Z-octadecenoyl)-2-hexadecanoyl-3-O-beta-D-galactosyl-sn-glycerol = UDP + 4 H+ + 1-16:0-2-18:3-digalactosyldiacylglycerol
